Todralazine
Danio rerio, Comparative Toxicogenomics Database, MeSH D014032

Todralazine results in increased expression of mRNA:
- myb, runx1 (PMID 25517940)

Effects on cell and tissue processes:
- Todralazine affects cellular response to ionizing radiation (PMID 25517940)
- Todralazine results in increased erythrocyte differentiation, in Hematopoietic System (PMID 25517940)
